Data on one enzyme class from the literature (BRENDA)
Reaction: [glycogen-synthase D] + H2O = [glycogen-synthase I] + phosphate
Natural substrates and products in Rattus norvegicus: phosphoprotein phosphatase + H2O -> protein + phosphate [Thomas 1973]
Substrates and products in Rattus norvegicus: glycogen synthase D + H2O -> glycogen synthase I + phosphate (inactive glycogen synthase D; product: active glycogen synthase I, i.e. EC 2.4.1.11) [Tsuiki 1988]; glycogen synthase D + H2O -> glycogen synthase I + phosphate (glycogen synthase D from liver, glycogen synthase D1, D2 and D3 from muscle) [Tsuiki 1985]; glycogen synthase D + H2O -> glycogen synthase I + phosphate [Hiraga 1981, Mackenzie 1980, Kikuchi 1977, Abe 1974, Thomas 1973]
Metals and ions in Rattus norvegicus: Mg2+ (required, maximal activity at 5 mM Mg2+) [Tsuiki 1988, Hiraga 1981]; Mn2+ (can partially replace Mg2+, 75% of the activity with Mg2+) [Tsuiki 1988]; Mn2+ (Mn2+ or Mg2+ required) [Hiraga 1981, Mackenzie 1980]; Mg2+ (Mn2+ or Mg2+ required) [Mackenzie 1980]; Mg2+ (required) [Abe 1974]
Activators (+) in Rattus norvegicus: glucose 6-phosphate (stimulates) [Cadefau 1997]; Ca2+ (5 mM, 2.4fold activation) [Thomas 1973]; D-glucosamine 6-phosphate (2 mM, 30°C, pH 7.8, 3.2fold activation) [Thomas 1973]; D-glucose 1-phosphate (2 mM, 30°C, pH 7.8, 3.8fold activation) [Thomas 1973]; D-glucose 6-phosphate (4.9fold activation, without D-glucose 6-phosphate 38.8% remainimng activity and additionally without D-glucose 6-phosphate 23.1% remaining activity) [Thomas 1973]; Mg2+ (5 mM, 3.7fold activation, without Mg2+ 33% remaining activity and additionally without D-glucose 6-phosphate 23.1% remaining activity) [Thomas 1973]; Mn2+ (5 mM, 4.4fold activation) [Thomas 1973]; no effects of 5 mM K+ and Na+, and 2 mM 6-P-gluconate, D-fructose 1,6-bisphosphate, alpha-glycerol phosphate, creatine phosphate, phosphate, and SO42- [Thomas 1973]
Inhibitors (-) in Rattus norvegicus: Ca2+ (the inhibition may contribute to the mechanism by which cyclic-AMP-independent hormones inhibit glycogen synthesis in the liver) [Stalmans 1985]; glycogen (competitive inhibition with glycogen synthase D as substrate) [Thomas 1973]; KF (50 mM, 30°C, pH 7.8, complete inhibition) [Thomas 1973]
Localisation in Rattus norvegicus: cytosol [Bollen 1988, Tsuiki 1988, Hiraga 1981, Mackenzie 1980]; more than 70% of the activity is recovered in the postmicrosomal supernatant [Abe 1974]; the enzyme is largely recovered in the glycogen fraction and to a minor extent in the cytosol [Abe 1974]
Source tissue in Rattus norvegicus: liver [Bollen 1988, Tsuiki 1988, Tsuiki 1985, Hiraga 1981, Mackenzie 1980, Kikuchi 1977, Abe 1974, Cadefau 1997, Stalmans 1985]; hepatoma cell [Tsuiki 1985]; heart [Thomas 1973]
Subunits in Rattus norvegicus: monomer (1 * 48000, SDS-PAGE) [Tsuiki 1988, Hiraga 1981]
Molecular weight in Rattus norvegicus: 40000 Da (gel filtration) [Tsuiki 1988]; 48000 Da (1 * 48000, SDS-PAGE) [Tsuiki 1988, Hiraga 1981]; 40000 Da [Hiraga 1981]; 50000 Da (gel filtration) [Mackenzie 1980]; partially purified enzyme is resolved in three fractions by gel filtration, 115000 Da, 340000 Da, and 500000 Da [Abe 1974]
pH optimum in Rattus norvegicus: 7.4 (glycylglycine buffer) [Abe 1974]; 7.3 (at 30°C) [Thomas 1973]
Stability in Rattus norvegicus: trypsin treatment of the subcellular fractions results in complete loss of activity [Bollen 1988]; ethanol, 80%, 21°C, inactivation is totally prevented by 2 mM MgCl2 [Hiraga 1981]
Storage in Rattus norvegicus: -20°C, storage overnight, complete loss of activity, activity can be restored after addition of 20% v/v glycerol [Kikuchi 1977]
Purification in Rattus norvegicus: partial [Kikuchi 1977, Abe 1974]
Substrates and products in Oryctolagus cuniculus: glycogen synthase D + H2O -> glycogen synthase I + phosphate [Feigenbaum Binstock 1979, Kato 1972]; little activity towards phosphorylase a or phosphohistone [Feigenbaum Binstock 1979]; phosphocasein + H2O -> ? [Feigenbaum Binstock 1979]; histone phosphate + H2O -> ? [Kato 1972]
Metals and ions in Oryctolagus cuniculus: Co2+ (Mg2+, Mn2+ or Co2+ required) [Feigenbaum Binstock 1979]; Mg2+ (Mg2+, Mn2+ or Co2+ required) [Feigenbaum Binstock 1979]; Mn2+ (Mg2+, Mn2+ or Co2+ required) [Feigenbaum Binstock 1979]
Activators (+) in Oryctolagus cuniculus: galactose 6-phosphate (0.1 mM, stimulates activity) [Kato 1972]; glucosamine 6-phosphate (0.1 mM, stimulates activity) [Kato 1972]; glucose 6-phosphate (0.1 mM, about 2fold increase in activity) [Kato 1972]
Inhibitors (-) in Oryctolagus cuniculus: diphosphate (0.2 mM) [Kato 1972]; F- (10 mM) [Kato 1972]; Na2SO3 (1 mM, 27% inhibition) [Kato 1972]; phosphate (0.2 mM) [Kato 1972]
Source tissue in Oryctolagus cuniculus: heart [Feigenbaum Binstock 1979]; skeletal muscle [Kato 1972]
Molecular weight in Oryctolagus cuniculus: 26000 Da (minor peak, gel filtration) [Feigenbaum Binstock 1979]; 49000 Da (major peak, gel filtration) [Feigenbaum Binstock 1979]
Thermal stability in Oryctolagus cuniculus: 40 °C (5 min, 20 mM Tris-HCl, pH 7.4, 0.2% bovine serum albumin, enzyme species of 49000 Da, more than 65% loss of activity towards synthase D and phosphocasein) [Feigenbaum Binstock 1979]; 57 °C (4 min, 80% loss of activity) [Kato 1972]
Stability in Oryctolagus cuniculus: dithiothreitol, 1.7 mM, and bovine serum albumin, 0.07%, stabilize the enzyme during assay [Kato 1972]; enzyme dialyzed against EDTA is stable to freezing and thawing in absence of Mn2+ [Kato 1972]; Mn2+, 5 mM, stabilizes [Kato 1972]
Natural substrates and products in Saccharomyces cerevisiae: glycogen synthase phosphatase interacts with heat shock factor to activate CUP1 gene transcription [Lin 1999]
Substrates and products in Saccharomyces cerevisiae: glycogen synthase + H2O -> (not stated) [Mishra 1983]; casein + H2O -> ? [Peng 1991]; glycogen phosphorylase + H2O -> ? (rabbit muscle glycogen phosphorylase) [Peng 1991]; glycogen synthase + H2O -> ? [Peng 1991]; muscle phosphorylase kinase + H2O -> ? (alpha-subunit of rabbit muscle phosphorylase kinase) [Peng 1991]
Subunits in Saccharomyces cerevisiae: trimer (1 * 37000 + 1 * 53000 + 1 * 60000, SDS-PAGE) [Peng 1991]
Molecular weight in Saccharomyces cerevisiae: 37000 Da (1 * 37000 + 1 * 53000 + 1 * 60000, SDS-PAGE) [Peng 1991]; 53000 Da (1 * 37000 + 1 * 53000 + 1 * 60000, SDS-PAGE) [Peng 1991]; 60000 Da (1 * 37000 + 1 * 53000 + 1 * 60000, SDS-PAGE) [Peng 1991]; 160000 Da (gel filtration) [Peng 1991]
Organism in Saccharomyces cerevisiae: S. carlsbergensis, ATCC 9080 [Mishra 1983]
Natural substrates and products in Homo sapiens: a low basal synthase phosphatase activity and a defect in its response to insulin explains, at least in part, reduced insulin stimulation of skeletal muscle glycogen synthase associated with insulin resistance [Kida 1990]; glycogen does not control enzyme activity [Vardanis 1991]
Source tissue in Homo sapiens: skeletal muscle [Kida 1990, Vardanis 1991]

Enzyme: EC 3.1.3.42: [glycogen-synthase-D] phosphatase.
Class: Hydrolases > Acting on ester bonds > Phosphoric-monoester hydrolases
Synonyms: uridine diphosphoglucose-glycogen glucosyltransferase phosphatase, UDP-glycogen glucosyltransferase phosphatase, UDPglucose-glycogen glucosyltransferase phosphatase, glycogen glucosyltransferase phosphatase, glycogen synthetase phosphatase, glycogen synthase phosphatase, glycogen synthase D phosphatase
Protein in Rattus norvegicus: studied in [Bollen 1988, Tsuiki 1988, Tsuiki 1985, Hiraga 1981, Mackenzie 1980, Kikuchi 1977, Abe 1974, Cadefau 1997, Stalmans 1985, Thomas 1973]
Names used in Rattus norvegicus: glycogen synthase phosphatase [Thomas 1973]
Protein in Oryctolagus cuniculus: studied in [Feigenbaum Binstock 1979, Kato 1972]
Protein in Saccharomyces cerevisiae: studied in [Mishra 1983, Peng 1991, Lin 1999]
Protein in Homo sapiens: studied in [Kida 1990, Vardanis 1991]

References:
[Bollen 1988] Bollen, M.; Vandenheede, J.R.; Goris, J.; Stalmans, W. Characterization of glycogen-synthase phosphatase and phosphorylase phosphatase in subcellular liver fractions (1988), Biochim. Biophys. Acta, 969, 66-77.
[Tsuiki 1988] Tsuiki, S.; Hiraga, A.; Kikuchi, K.; Tamura, S. Purification of an Mg2+-dependent protein phosphatase (1988), Methods Enzymol., 159, 437-446.
[Tsuiki 1985] Tsuiki, S.; Kikuchi, K.; Tamura, S.; Hiraga, A.; Shineha, R. Glycogen synthase phosphatase and phosphorylase phosphatase of rat liver (1985), Adv. Protein Phosphatases, 1, 193-214.
[Hiraga 1981] Hiraga, A.; Kikuchi, K.; Tamura, S.; Tsuiki, S. Purification and characterization of Mg2+-dependent glycogen synthase phosphatase (phosphoprotein phosphatase Ia) from rat liver (1981), Eur. J. Biochem., 119, 503-510.
[Feigenbaum Binstock 1979] Feigenbaum Binstock, J.; Li, H.C. A novel glycogen synthase phosphatase (1979), Biochem. Biophys. Res. Commun., 87, 1226-1234.
[Mackenzie 1980] Mackenzie, C.W.; Bulbulian, G.J.; Bishop, J.S. Use of fluoride to inactivate phosphorylase a phosphatases from rat liver cytosol. Presence of fluoride-insensitive glycogen synthase-specific phosphatase (1980), Biochim. Biophys. Acta, 614, 413-424.
[Kikuchi 1977] Kikuchi, K.; Tamura, S.; Hiraga, A.; Tsuiki, S. Glycogen synthase phosphatase of rat liver. Its separation from phosphorylase phosphatase on DE-52 columns (1977), Biochem. Biophys. Res. Commun., 75, 29-37.
[Kato 1972] Kato, K.; Bishop, J.S. Glycogen synthetase-D phosphatase. I. Some new properties of the partially purified enzyme from rabbit skeletal muscle (1972), J. Biol. Chem., 247, 7420-7429.
[Abe 1974] Abe, N.; Tsuiki, S. Studies on glycogen synthase D phosphatase of rat liver multiple nature (1974), Biochim. Biophys. Acta, 350, 383-391.
[Mishra 1983] Mishra, C. Evidence for the occurence of glycogen synthase phosphatases and kinases in yeast (1983), FEMS Microbiol. Lett., 18, 25-29.
[Peng 1991] Peng, Z.Y.; Wang, W.; Wilson, S.E.; Schlender, K.K.; Trumbly, R.J.; Reimann, E.M. Identification of a glycogen synthase phosphatase from yeast Saccharomyces cerevisiae as protein phosphatase 2A (1991), J. Biol. Chem., 266, 10925-10932.
[Cadefau 1997] Cadefau, J.; Bollen, M.; Stalmans, W. Glucose-induced glycogenesis in the liver involves the glucose-6-phosphate-dependent dephosphorylation of glycogen synthase (1997), Biochem. J., 322, 745-750.
[Kida 1990] Kida, Y.; Esposito-Del Puente, A.; Bogardus, C.; Mott, D.M. Insulin resistance is associated with reduced fasting and insulin-stimulated glycogen synthase phosphatase activity in human skeletal muscle (1990), J. Clin. Invest., 85, 476-481.
[Stalmans 1985] Stalmans, W.; Mvumbi, L. Inhibition of glycogen synthase phosphatase by Ca2+ (1985), Biochem. Soc. Trans., 13, 890.
[Lin 1999] Lin, J.T.; Lis, J.T. Glycogen synthase phosphatase interacts with heat shock factor to activate CUP1 gene transcription in Saccharomyces cerevisiae (1999), Mol. Cell. Biol., 19, 3237-3245.
[Vardanis 1991] Vardanis, A. Regulation of glycogen synthesis in human skeletal muscle: does cellular glycogen control glycogen synthase phosphatase activity? (1991), Biochem. Int., 25, 289-298.
[Thomas 1973] Thomas, J.A.; Nakai, C. Control of glycogen synthase phosphatase from rat heart (1973), J. Biol. Chem., 248, 2208-2213.